Organism: Homo sapiens
Source: UniProt family, family

Members (15):
AKR1A1, AKR1B1, AKR1B10, AKR1B15, AKR1C1, AKR1C2, AKR1C3, AKR1C4, AKR1C8, AKR1D1, AKR1E2, AKR7A2, AKR7A3, AKR7L, GCLM

Category: Aldo/keto reductase